Organism: Bacillus thuringiensis subsp. konkukian (strain 97-27)

Member: Elongation factor P, gene efp (BT9727_3939), UniProt Q6HDW8
  Location: Cytoplasm
  Function: Involved in peptide bond synthesis. Stimulates efficient translation and peptide-bond synthesis on native or reconstituted 70S ribosomes in vitro. Probably functions indirectly by altering the affinity of the ribosome for aminoacyl-tRNA, thus increasing their reactivity as acceptors for peptidyl transferase.
  Evidence for the pathway: by sequence model

Pathway: polypeptide chain elongation (protein biosynthesis) in Bacillus thuringiensis subsp. konkukian (strain 97-27).
